Text mining of the figure suggests these Homo sapiens genes: FASTK, APC, FAS

Caption: Proposed mechanism of action for cancer vaccines. Tumor antigens (e.g., administered as proteins, peptides, or whole tumor cells) are taken up and processed by specialized antigen-presenting cells (APCs) such as dendritic cells (DCs). DCs migrate to the vaccine-draining lymph nodes and present relevant antigens to CD8+ T lymphocytes, which, in turn, are able to recognize tumor cells throughout the body and destroy them by several effector mechanisms such as the perforin/granzyme pathway, direct cell–cell interaction (e.g., Fas/Fas ligand), or certain mediators (e.g., INFγ). Not shown but also of importance are B lymphocytes, CD4+ T helper cells and cells of the innate immune system such as natural killer cells and macrophages.Abbreviations: INF, interferon; MHC, major histocompatibility complex.
Paper: Immunotherapy of Cancer: Key Findings and Commentary on the Third Tegernsee Conference. Dominik Rüttinger, et al. Oncologist. 2010 Jan;15(1):112-118. PMC3227889, Figure 1
Pathway figure: Proposed mechanism of action for cancer vaccines
